Possible Homo sapiens genes, matched automatically to the figure's text: TMX1, CTRL, CALCR, SLC31A1, CCDC174, USP14, QTRT1

Caption: Diet and Treatment process. Diets: standard diet (CD); high fat diet (HFD); Times: T1, 78 days of age; T2, 190 days of age; Treatments: Ctrl, control; Tgt, targretin; Tmx, tamoxifen.
Paper: Pharmacometabolomic Pathway Response of Effective Anticancer Agents on Different Diets in Rats with Induced Mammary Tumors. Zhijun Cao, et al. Metabolites. 2019 Jul;9(7):149. PMC6680681, F1
Pathway figure: Diet and Treatment process
